Reaction: estrone 3-sulfate [side 1] = estrone 3-sulfate [side 2]
Mass and charge balanced. Transport between compartments.
Compounds:
- estrone 3-sulfate (MNXM727399; chebi:60050), C18H21O5S, charge -1, SMILES C[C@]12CC[C@@H]3C4=C(C=C(OS(=O)(=O)[O-])C=C4)CC[C@H]3[C@@H]1CCC2=O

The same reaction in each source database:
- BiGG: Estrone 3-sulfate [model boundary] = Estrone 3-sulfate [extracellular]
- BiGG: Estrone 3-sulfate [endoplasmic reticulum] = Estrone 3-sulfate [cytosol]
- BiGG: Estrone 3-sulfate [cytosol] = Estrone 3-sulfate [extracellular]
- Rhea: estrone 3-sulfate(out) = estrone 3-sulfate(in)
- SABIO-RK: Estrone 3-sulfate [inside] <=> Estrone 3-sulfate [outside]
- VMH: estrone 3-sulfate(1-) [cytosol] => estrone 3-sulfate(1-) [endoplasmic reticulum]
- VMH: estrone 3-sulfate(1-) [extracellular] => estrone 3-sulfate(1-) [cytosol]

Names: Estrone 3-sulfate exchange; HMR 7944; Organic anion transporter 5 Utilized transport

Source identifiers: BiGG EX_estrones_e, BiGG HMR_7944, BiGG r2342, Rhea 71835, SABIO-RK 13303, VMH HMR_7944, VMH r2342
MetaNetX MNXR106234
